Reaction: N-(4-aminobutylidene)-[enzyme]-lysine:[eIF5A-precursor]-lysine N-4-aminobutylidenetransferase
KEGG reaction R07480

[Equation]
N-(4-Aminobutylidene)-[eIF5A-precursor]-lysine + [eIF5A-precursor]-lysine <=> N-(4-Aminobutylidene)-[eIF5A-precursor]-lysine + [eIF5A-precursor]-lysine

[Compounds]
  [eIF5A-precursor]-lysine (C07281, C7H13N3O2R2)
  N-(4-Aminobutylidene)-[eIF5A-precursor]-lysine (C15854, C11H20N4O2R2)

[Substrate-product pairs]
  [eIF5A-precursor]-lysine / N-(4-Aminobutylidene)-[eIF5A-precursor]-lysine (RC01859)

[Enzymes]
  deoxyhypusine synthase (EC 2.5.1.46)

[Comment]
  the third step of multi-step reaction (see R05329, R07477+R07479+R07480+R07478)
  following after R07479
  subsequently R07478

[Cross-references]
  RHEA: 52995
